Affected folate transporter
Key event 2025, AOP-Wiki

Level of organisation: Cellular
Upstream events: Reduced complex sphingolipids
Downstream events: decreased folate uptake

Part of:
- Ceramide synthase inhibition leading to neural tube defects (AOP 449, as key event)